Characterised fungal biosynthetic genes: enfumafungin (FunBGCs)

Organism: Hormonema carpetanum ATCC 74360

Genes, in cluster order
- efuA (AWW17216.1; 1314 aa, +): terpene synthase/glycosyltransferase EfuA